# Protoheme IX farnesyltransferase (gene CTAB, UniProt Q6G4C6, HMDBP13643); also called Heme B farnesyltransferase, Heme O synthase

Organism: Bartonella henselae str. Houston-1
EC: 2.5.1.141
Specific function: Converts heme B (protoheme IX) to heme O by substitution of the vinyl group on carbon 2 of heme B porphyrin ring with a hydroxyethyl farnesyl side group.
Domains: UbiA (PF01040)

## Pathways
Biosynthesis of cofactors (map01240); Biosynthesis of secondary metabolites (map01110); heme O biosynthesis; Oxidative phosphorylation (map00190); Porphyrin and chlorophyll metabolism (map00860)

## Associated metabolites
Hydroxyethyl

## Gene Ontology
Biological process: heme O biosynthetic process
Cellular component: integral to membrane; plasma membrane
Molecular function: protoheme IX farnesyltransferase activity

## References
PMID 15210978